De novo expression of circulating biglycan evokes an innate inflammatory tissue response via MyD88/TRIF pathways
De novo expression of circulating biglycan evokes an innate inflammatory tissue response via MyD88/TRIF pathways. Jinyang Zeng-Brouwers, et al. Matrix Biol. ;35:132-142. PMC4039567, F8

The liver-specific overexpression of soluble human biglycan leads to its release into the bloodstream followed by its distribution to the kidneys. Biglycan acts as an endogenous ligand of TLR2 and TLR4 in macrophages and triggers CXCL1, CXCL2 and CCL2 production through the MyD88 pathway and CCL5 production through the TRIF pathway. As a consequence of chemoattractant production, neutrophils, macrophages and T cells are recruited to the kidney. hBGN, human biglycan gene; CS/DS, chondroitin sulfate/dermatan sulfate; TLR, Toll-like receptor; TRIF, TIR-domain-containing adapter-inducing interferon-β; CCL2, Chemokine (C-C motif) ligand 2; CCL5, Chemokine (C-C motif) ligand 5; CXCL1, Chemokine (C-X-C motif) ligand 1; CXCL2, Chemokine (C-X-C motif) ligand 2.

Automatic matches of the figure's words to Homo sapiens gene names (unchecked): TLR4, TLR2, MYD88, CCL2, CXCL1, CXCL2, CS
